# Acetosyringone
KEGG compound C10664

[Properties]
Formula: C10H12O4
Exact mass: 196.0736
Mol weight: 196.20

[Cross-references]
CAS: 2478-38-8
PubChem: 12847
ChEBI: 2404
KNApSAcK: C00002686
J-GLOBAL: J55.026D
